MNXR96645: Ceramide transport protein

Reaction: N-acylsphingosine [side 1] = N-acylsphingosine [side 2]
Mass and charge balanced. Transport between compartments.

The same reaction in each source database:
- BiGG CERT1gt_cho (Ceramide transport protein): N-acylsphingosine [Golgi] = N-acylsphingosine [cytosol]
- BiGG CERT1rt_cho (Ceramide transport protein): N-acylsphingosine [endoplasmic reticulum] = N-acylsphingosine [cytosol]
- BiGG EX_crm_cho_e (N-acylsphingosine exchange): N-acylsphingosine [model boundary] = N-acylsphingosine [extracellular]
